SynGO synapse annotation of Erc2
Organism: Mus musculus
Type: Gene Ontology causal activity model
Rationale: Liu et.al. provides multiple lines of evidence that ELKS proteins control action potential-evoked calcium influx in inhibitory presynaptic terminals. -In presynaptic calcium imaging, ELKS DKO shows a reduction in AP-induced calcium entry (Figure 8). -ELKS DKO displays a reduction in AP-induced vesicle fusion as measured with electrophysiology (Figure 5). Release has a reduced sensitivity to Ca2+ (EC50) without affecting the cooperativity. This is in line with a defect in calcium entry, and not the calcium sensor of the release machinery. -There is no defect in the synaptic localization of calcium channels, as shown with immunocytochemistry (figure 9). Taken together, these data show that ELKS proteins control the opening of calcium channels. Since this study has been performed in ELKS1/2 double knockouts, the exact contribution of ELKS1 or ELKS2 is currently unknown. 12/4/2017 Pim - These studies show that ELKS1 (in genetic interaction with ELKS2) regulate the activity of VGCC's in the presynapse. 13/4/2017 Pim - Effect on SV release synapse type related. In inhibitory synapses (this annotation) ELKS influences SV release via an indirect mechanism, whereas in excitatory synapses ELKS regulates SV priming (see ticket #331).. Experimental description: Primary mouse hippocampal cultures from newborn pups were generated as previously described (Ho et al., 2006; Kaeser et al., 2008; Kaeser et al., 2009; Kaeser et al., 2011).
Gene products: Erc2

Annotated activities:
1. activity of Erc2 [PMID 25209271]
   part of: regulation of presynaptic cytosolic calcium ion concentration (occurs in GABA-ergic synapse (part of hippocampal formation)) [PMID 25209271]